SERPINB8: innate immunity interactions
Curated in InnateDB. Organism: Homo sapiens.

ZRSR2 interacts with SERPINB8 (physical association). anti tag coimmunoprecipitation, epithelial cell, embryonic kidney cell line, PMID 26186194